Curated chemical-gene interactions, Comparative Toxicogenomics Database
Organism: Rattus norvegicus

The compound results in increased expression of protein:
- Il6 (PMID 35675544)

Compound: troclosene (MeSH C011765)
